mml-miR-34a-5p
Macaca mulatta, miRTarBase

Content: experimentally tested microRNA to target interactions; genes are those of the organism named

Repressed targets with strong evidence (1):
- SIRT1 (sirtuin 1): qRT-PCR, Luciferase reporter assay, In situ hybridization, Western blot (site UUCCACAAGUAUUAAACUGCCAA, CCAGCUAGGACCAUUACUGCCAG); PMID 25452565
